SynGO synapse annotation of Lrrk2
GO-CAM causal activity model. Organism: Rattus norvegicus.
Rationale: Fig. 2. Biochemical fractionation shows that LRRK2 and Rab5b co-localize at synaptic vesicles. Literal: "We found that LRRK2 was enriched in the soluble synaptosome fractions (Fig. 2, LS1 and LS2 of LRRK2) although it was also present in the cytosol and other membrane fractions (data not shown) as previously reported... Rab5 is known to associate with the membranes of synaptic vesicles as well as early endosomes [22]. Consistent with this, considerable amount of Rab5b was present in the soluble synaptosomal (LS2) and synaptosomal membrane (LP1) fractions. (Fig. 2, Rab5b). A synaptosome membrane marker, synaptobrevin-2, and a mitochondrial marker, Tom20, were not detected in the LS2 fraction, confirming that the LS2 fraction was not contaminated by the other membrane proteins (Fig. 2, LS2 of synaptobrevin-2 and Tom20). These results suggest that a fraction of LRRK2 and Rab5b co-localize at synaptic vesicles." Fig. 3, Supplementary Fig. 2. LRRK2 and Rab5b co-localized at the presynaptic terminals. Literal: "In rat hippocampal primary neurons, LRRK2 and Rab5b were present in the cell body as well as along the neurites where they mostly colocalized with the presynaptic marker synaptophysin (Fig. 3Bii and iii) and with each other (Fig. 3Bi). Their localization at the presynaptic terminals was further confirmed by immunostaining with another presynaptic vesicle marker, synaptobrevin-2 (Supplementary Fig. 2). Taken together, our biochemical and immunocytochemical data indicate that LRRK2 and Rab5b are co-localized in neurons, primarily at the presynaptic terminals, suggesting that the interaction of LRRK2 with Rab5b may have a role in synaptic vesicle trafficking.". Experimental description: Hippocampal cultures from rat were used for the immunostaining, rat cortex for the biochemical fractionation were used. Literal from M&M: "E-18 primary rat hippocampal neurons were prepared as described [26]." Reference 26 used rat hippocampal cultures." "Subcellular fractionation To prepare the synaptosome fraction, rat cortex homogenates were fractionated as described [31,32]."

Annotated activities:
1. activity of Lrrk2 [cell fractionation, cell-based assay, confocal microscopy, immunodetection assay, qualitative western immunoblotting: PMID 18445495]
   occurs in: presynaptic cytosol (part of cerebral cortex) [PMID 18445495]
2. activity of Lrrk2 [cell fractionation, cell-based assay, confocal microscopy, immunodetection assay, qualitative western immunoblotting: PMID 18445495]
   occurs in: presynaptic cytosol (part of hippocampal formation) [PMID 18445495]

Gene products: Lrrk2